Type: protein
Organism: Homo sapiens

Targets:
- [this protein] down-regulates the activity of BMAL1/NPAS2 (complex) by binding. PMID 20817722
- [this protein] down-regulates the activity of CLOCK/BMAL1 (complex) by binding. PMID 20817722

Regulator: CRY1
Identifier: Q16526
Protein name: Cryptochrome-1